TRAM 34
Rattus norvegicus, Comparative Toxicogenomics Database, MeSH C411671

Interactions in context:
- TRAM 34 inhibits the reaction [Paraquat results in increased expression of ACTA2 protein] (PMID 30036685)

Effects on cell and tissue processes:
- TRAM 34 inhibits the reaction [Paraquat results in increased cell population proliferation], in Lung, Fibroblasts, Cells, Cultured (PMID 30036685)
- TRAM 34 inhibits the reaction [Paraquat results in increased collagen biosynthetic process], in Lung, Fibroblasts, Cells, Cultured (PMID 30036685)
- TRAM 34 inhibits the reaction [Paraquat results in increased leukocyte migration involved in inflammatory response], in Lung (PMID 30036685)
- [Apamin co-treated with TRAM 34] inhibits the reaction [9-phenanthrol affects membrane depolarization], in Mesenteric Arteries (PMID 25323322)
- Cromakalim inhibits the reaction [[Apamin co-treated with TRAM 34] inhibits the reaction [9-phenanthrol affects membrane depolarization]], in Mesenteric Arteries (PMID 25323322)
- TRAM 34 inhibits the reaction [9-phenanthrol affects membrane depolarization], in Mesenteric Arteries (PMID 25323322)
- TRAM 34 inhibits the reaction [9-phenanthrol affects membrane depolarization], in Mesenteric Arteries, Endothelial Cells (PMID 25323322)
- TRAM 34 inhibits the reaction [Paraquat results in increased protein oxidation], in Lung (PMID 30036685)
